NUDC: pathway-derived functional interactions
Reactome functional interaction network. Organism: Homo sapiens.

- NUDC acts on and is acted on by [activation, catalysis, same complex, shared input] PLK1.
- NUDC is acted on by [catalysis] CCNB1, CCNB2, CDK1, ESPL1.
- NUDC is functionally linked, without direction, to [same complex, same reaction, shared input] CDC42, DIAPH2.
- NUDC is functionally linked, without direction, to [same complex, shared input] AHCTF1, AURKB, B9D2, BIRC5, BUB1, BUB1B, BUB3, CDC20, CDCA5, CDCA8, CENPA, CENPC, CENPE, CENPF, CENPH, CENPI, CENPK, CENPL, CENPM, CENPN, CENPO, CENPP, CENPQ, CENPS, CENPT, CENPU, CKAP5, CLASP1, CLASP2, CLIP1, DSN1, DYNC1H1, DYNC1I1, DYNC1I2, DYNC1LI1, DYNC1LI2, DYNLL1, DYNLL2, EML4, ERCC6L, INCENP, ITGB3BP, KIF18A, KIF2A, KIF2B, KIF2C, KNL1, KNTC1, MAD1L1, MAD2L1, MAPRE1, MIS12, NDC80, NDE1, NDEL1, NSL1, NUF2, NUP107, NUP133, NUP160, NUP37, NUP43, NUP85, NUP98, PAFAH1B1, PDS5A, PDS5B, PMF1, PPP1CC, RAD21, RANBP2, RANGAP1, RCC2, RPS27, SEC13, SEH1L, SGO1, SGO2, SKA1, SKA2, SMC1A, SMC3, SPC24, SPC25, SPDL1, STAG1, STAG2, TAOK1, WAPL, XPO1, ZW10, ZWILCH, ZWINT.